Regulon: L21_leader regulon
Species: Geobacillus kaustophilus HTA426
Database: RegPrecise 3
Biological process: Ribosome biogenesis
Regulator family: RF00559
Regulog: L21_leader - Bacillales
Regulator type: RNA regulatory element
Size: 3 genes in 1 operons
Method: comparative genomics reconstruction; positions are relative to the first gene's start codon

Regulated operons:
Operon rplU-ysxB-rpmA
  Element: ACCCGCACTACAACC... at -95 (score 53.8)
  rplU (GK2610): LSU ribosomal protein L21p
  ysxB (GK2609): FIG139598: Potential ribosomal protein
  rpmA (GK2608): LSU ribosomal protein L27p
